Pathway figure: Systematic Review of Clinical Validated and Potential miRNA Markers Related to the Efficacy of Fluoropyrimidine Drugs
Paper: A Systematic Review of Clinical Validated and Potential miRNA Markers Related to the Efficacy of Fluoropyrimidine Drugs. Xiaomeng Sun, et al. Dis Markers. 2022;2022:1360954. PMC9427288, F2
Possible Homo sapiens genes, matched automatically to the figure's text: CES2, SLC22A7, UPP2, TYMP, CYP2A6, CDA, DPYD, UCK2, UMPS, PPAT, RRM2, DPYS, TYMS

Caption: Metabolic pathway map of 5-FU. Abbreviations: 5-FU: 5-Fluorouracil; CES1: recombinant carboxylesterase 1; UPP1: uridine phosphorylase 1; 5′-dFCR: 5′-deoxy-5-fluorocytidine; CDA: cytidine deaminase; TYMP: thymidine phosphorylase; DPYS: dihydropyrimidinase; FUPA: 5-fluorouracil-hydantoic-acid; UPB1: recombinant beta-ureidopropionase; TK1: thymidine kinase 1; UMPS: uridine monophosphate synthetase; PPAT: phosphoribosyl pyrophosphate amido transferase; DHFU: dihydrofluorouracil; FUR: fluorouridine; FUMP: fluorouridine monophosphate; FUDP: fluorouridine diphospho; FUTP: fluorouridine triphosphate; FdUDP: fluorodeoxyuridine diphospho; FdUMP: fluorodeoxyuridine monophosphate; FdUTP: fluorodeoxyuridine triphosphate; dUMP: deoxy-uridine monophosphate; and dTMP: deoxy-thymidine monophosphate.
